Organism: Bos taurus (Bovine)

Sub-pathway: NAD(+) from nicotinamide D-ribonucleotide
Step 1 of 1: Nicotinamide/nicotinic acid mononucleotide adenylyltransferase 1, gene NMNAT1, UniProt Q0VD50, EC 2.7.7.1, 2.7.7.18
  beta-nicotinamide D-ribonucleotide + ATP + H(+) <=> diphosphate + NAD(+) [RHEA:21360]
  nicotinate beta-D-ribonucleotide + ATP + H(+) <=> deamido-NAD(+) + diphosphate [RHEA:22860]
  Cofactors: Zn(2+), Mg(2+)
  Regulation: Activity is strongly inhibited by galotannin. Inhibited by P1-(adenosine-5')-P4-(nicotinic-acid-riboside-5')-tetraphosphate (Nap4AD).
  Location: Nucleus
Step 1 of 1: Nicotinamide/nicotinic acid mononucleotide adenylyltransferase 2, gene NMNAT2, UniProt Q0VC59, EC 2.7.7.1, 2.7.7.18
  beta-nicotinamide D-ribonucleotide + ATP + H(+) <=> diphosphate + NAD(+) [RHEA:21360]
  nicotinate beta-D-ribonucleotide + ATP + H(+) <=> deamido-NAD(+) + diphosphate [RHEA:22860]
  Cofactors: Mg(2+)
  Regulation: Inhibited by P1-(adenosine-5')-P3-(nicotinamide-riboside-5')-triphosphate (Np3AD) and P1-(adenosine-5')-P4-(nicotinamide-riboside-5')-tetraphosphate (Np4AD).
  Location: Golgi apparatus membrane; Lipid-anchor. Cytoplasmic vesicle membrane; Lipid-anchor. Cytoplasm. Cell projection, axon
  Evidence for the pathway: by similarity

Sub-pathway: nicotinate D-ribonucleotide from nicotinate
Step 1 of 1: Nicotinate phosphoribosyltransferase, gene NAPRT, UniProt A5PK51, EC 6.3.4.21
  5-phospho-alpha-D-ribose 1-diphosphate + nicotinate + ATP + H2O = nicotinate beta-D-ribonucleotide + ADP + phosphate + diphosphate [RHEA:36163]
  Cofactors: Mg(2+), Mn(2+)
  Location: Cytoplasm, cytosol
  Function: Catalyzes the first step in the biosynthesis of NAD from nicotinic acid, the ATP-dependent synthesis of beta-nicotinate D-ribonucleotide from nicotinate and 5-phospho-D-ribose 1-phosphate. Helps prevent cellular oxidative stress via its role in NAD biosynthesis.
  Evidence for the pathway: by similarity

Sub-pathway: quinolinate from L-kynurenine
Step 3 of 3: 3-hydroxyanthranilate 3,4-dioxygenase, gene HAAO, UniProt Q0VCA8, EC 1.13.11.6
  3-hydroxyanthranilate + O2 = (2Z,4Z)-2-amino-3-carboxymuconate 6-semialdehyde [RHEA:17953]
  Cofactors: Fe(2+)
  Location: Cytoplasm, cytosol
  Function: Catalyzes the oxidative ring opening of 3-hydroxyanthranilate to 2-amino-3-carboxymuconate semialdehyde, which spontaneously cyclizes to quinolinate.
  Evidence for the pathway: by sequence model

Sub-pathway: nicotinate D-ribonucleotide from quinolinate
Step 1 of 1: Nicotinate-nucleotide pyrophosphorylase [carboxylating], gene QPRT, UniProt Q3T063, EC 2.4.2.19
  nicotinate beta-D-ribonucleotide + CO2 + diphosphate = quinolinate + 5-phospho-alpha-D-ribose 1-diphosphate + 2 H(+) [RHEA:12733]
  Evidence for the pathway: by similarity

Sub-pathway: deamido-NAD(+) from nicotinate D-ribonucleotide
Step 1 of 1: Nicotinamide/nicotinic acid mononucleotide adenylyltransferase 1, gene NMNAT1, UniProt Q0VD50, EC 2.7.7.1, 2.7.7.18
  beta-nicotinamide D-ribonucleotide + ATP + H(+) <=> diphosphate + NAD(+) [RHEA:21360]
  nicotinate beta-D-ribonucleotide + ATP + H(+) <=> deamido-NAD(+) + diphosphate [RHEA:22860]
  Cofactors: Zn(2+), Mg(2+)
  Regulation: Activity is strongly inhibited by galotannin. Inhibited by P1-(adenosine-5')-P4-(nicotinic-acid-riboside-5')-tetraphosphate (Nap4AD).
  Location: Nucleus
  Function: Catalyzes the formation of NAD(+) from nicotinamide mononucleotide (NMN) and ATP (By similarity). Can also use the deamidated form; nicotinic acid mononucleotide (NaMN) as substrate with the same efficiency (By similarity). Can use triazofurin monophosphate (TrMP) as substrate (By similarity). Also catalyzes the reverse reaction, i.e. the pyrophosphorolytic cleavage of NAD(+) (By similarity). For the pyrophosphorolytic activity, prefers NAD(+) and NaAD as substrates and degrades NADH, nicotinic acid adenine dinucleotide phosphate (NHD) and nicotinamide guanine dinucleotide (NGD) less effectively (By similarity). Involved in the synthesis of ATP in the nucleus, together with PARP1, PARG and NUDT5 (By similarity). Nuclear ATP generation is required for extensive chromatin remodeling events that are energy-consuming (By similarity). Fails to cleave phosphorylated dinucleotides NADP(+), NADPH and NaADP(+) (By similarity). Also acts as a cofactor for glutamate and aspartate ADP-ribosylation by directing PARP1 catalytic activity to glutamate and aspartate residues on histones. Protects against axonal degeneration following mechanical or toxic insults. Delays axonal degeneration after axotomy. Results in a >10-fold increase in intact neurites 72 hours after injury (By similarity). Neural protection does not correlate with cellular NAD(+) levels but may still require enzyme activity (By similarity).
Step 1 of 1: Nicotinamide/nicotinic acid mononucleotide adenylyltransferase 2, gene NMNAT2, UniProt Q0VC59, EC 2.7.7.1, 2.7.7.18
  beta-nicotinamide D-ribonucleotide + ATP + H(+) <=> diphosphate + NAD(+) [RHEA:21360]
  nicotinate beta-D-ribonucleotide + ATP + H(+) <=> deamido-NAD(+) + diphosphate [RHEA:22860]
  Cofactors: Mg(2+)
  Regulation: Inhibited by P1-(adenosine-5')-P3-(nicotinamide-riboside-5')-triphosphate (Np3AD) and P1-(adenosine-5')-P4-(nicotinamide-riboside-5')-tetraphosphate (Np4AD).
  Location: Golgi apparatus membrane; Lipid-anchor. Cytoplasmic vesicle membrane; Lipid-anchor. Cytoplasm. Cell projection, axon
  Evidence for the pathway: by similarity

Sub-pathway: NAD(+) from deamido-NAD(+) (L-Gln route)
Step 1 of 1: Glutamine-dependent NAD(+) synthetase, gene NADSYN1, UniProt Q3ZBF0, EC 6.3.5.1
  deamido-NAD(+) + L-glutamine + ATP + H2O = L-glutamate + AMP + diphosphate + NAD(+) + H(+) [RHEA:24384]
  Evidence for the pathway: by similarity

Pathway: NAD(+) biosynthesis (cofactor biosynthesis) in Bos taurus (Bovine).
